# LexA regulon

Organism: Bacillus clausii KSM-K16
Source: RegPrecise 3
Regulator type: Transcription factor
Regulation mode: repressor
Size: 11 genes in 8 operons
Method: comparative genomics reconstruction; positions are relative to the first gene's start codon

Regulated operons:
- yqjW. Site: CCGAACGTCTATTCGT at -85 (score 4.1). Genes: yqjW (ABC3826): DNA polymerase IV (EC 2.7.7.7).
- yneB. Sites: ACGAACAGTTGTTCCT at -443 (score 4.4); CAGAACAAACATTCTC at -414 (score 4). Genes: yneB (ABC2166): Site-specific recombinase, DNA invertase.
- uvrB-uvrA. Site: TAGTACGTATGTTCGT at -337 (score 4.4). Genes: uvrB (ABC3059): Excinuclease ABC subunit B; uvrA (ABC3058): Excinuclease ABC subunit A.
- ruvA-ruvB. Site: AGAAATAAATGTTCGC at -43 (score 4.4). Genes: ruvA (ABC1554): holliday junction DNA helicase, subunit A; ruvB (ABC1555): holliday junction DNA helicase, subunit B.
- recA. Site: ACGAATAAATGTTCGT at -132 (score 5.3). Genes: recA (ABC2199): Recombination protein A.
- parE-parC. Site: CAGAACAAACATTCGT at -64 (score 4.5). Genes: parE (ABC1989): Topoisomerase IV subunit B (EC 5.99.1.-); parC (ABC1988): Topoisomerase IV subunit A (EC 5.99.1.-).
- lexA. Sites: AGGAACAACTGTTCGT at -107 (score 4.6); TAGAACTTATGTTTGC at -76 (score 4.9). Genes: lexA (ABC2167): SOS-response transcriptional repressor.
- ytsJ. Site: TAAAACAAATGTTTGG at -188 (score 4.6). Genes: ytsJ (ABC2723): NADP-dependent malic enzyme (EC 1.1.1.40).

Biological process: SOS response
Effector: DNA damage
Regulator family: LexA
Regulator locus tag: ABC2167
Regulog: LexA - Bacillales
